Curated chemical-gene interactions, Comparative Toxicogenomics Database
Organism: Mus musculus

Interactions in context:
- the compound inhibits the reaction [Benzo(a)pyrene results in increased expression of TNF mRNA] (PMID 28533128)

Effects on cell and tissue processes:
- the compound inhibits the reaction [Benzo(a)pyrene results in increased reactive oxygen species biosynthetic process], in Fibroblasts, Cell Line, Transformed (PMID 28533128)
- the compound inhibits the reaction [Benzo(a)pyrene results in increased superoxide anion generation], in Fibroblasts, Cell Line, Transformed, Mitochondria (PMID 28533128)

Compound: cyanidin 3-O-glucopyranoside (MeSH C000596494)
